Vav2 (MGI:MGI:102718)
Organism: Mus musculus
Type: Gene Ontology causal activity model

Annotated activities:
- Vav2 has epidermal growth factor receptor binding; input Egfr [physical interaction: PMID 15728722]
- Vav2 has guanyl-nucleotide exchange factor activity [mutant phenotype: PMID 15728722]
- Vav2 acts causally upstream of or within small GTPase-mediated signal transduction [mutant phenotype: PMID 15728722]
- Vav2 acts causally upstream of or within positive regulation of phosphatidylinositol 3-kinase/protein kinase B signal transduction [genetic interaction: PMID 15728722]
- Vav2 acts causally upstream of or within cell migration [genetic interaction: PMID 15728722]
- Vav2 acts causally upstream of or within lamellipodium assembly [genetic interaction: PMID 15728722]
- Vav2 acts causally upstream of or within cell projection assembly [genetic interaction: PMID 15728722]
- Vav2 has protein binding; input Ssx2ip [physical interaction: PMID 22027834]
Other statements:
- Vav2 (located in cytoplasm) [direct assay: PMID 15728722]
- Vav2 (located in plasma membrane) [direct assay: PMID 15728722]